A drug

[Properties]
* Type: Monoclonal antibody

[Efficacy]
* Immunosuppressant, Anti-TNF-alpha antibody

[Targets]
* TNF (TNFA, TNFSF2)

[Pathways of the targets]
* MAPK signaling pathway (hsa04010)
* Cytokine-cytokine receptor interaction (hsa04060)
* Apoptosis (hsa04210)
* TGF-beta signaling pathway (hsa04350)
* Antigen processing and presentation (hsa04612)
* Adipocytokine signaling pathway (hsa04920)

[Interactions]
* Drug interaction

[Class]
* Anti-inflammatory
* DG01985  Disease modifying anti-rheumatic drug (DMARD)
* DG01936  TNF inhibitor

This drug is Afelimomab (INN).
KEGG drug D07436

[Classification]
* Anatomical Therapeutic Chemical (ATC) classification > L ANTINEOPLASTIC AND IMMUNOMODULATING AGENTS > L04 IMMUNOSUPPRESSANTS > L04A IMMUNOSUPPRESSANTS > L04AB Tumor necrosis factor alpha (TNF-alpha) inhibitors > L04AB03 Afelimomab
* Drug groups > Anti-inflammatory > DG01985  Disease modifying anti-rheumatic drug (DMARD) > DG01936  TNF inhibitor
* Target-based classification of drugs > Signaling molecules and receptors > Cytokines > Tumor necrosis factors > TNF (TNFA, TNFSF2)

[Comment]
* ATC code: L04AB03

[Cross-references]
* CAS: 156227-98-4
* PubChem: 51091768
